EBV BARF1 to intrinsic apoptotic pathway
KEGG network element N00478, Homo sapiens
Type: Pathogen

Definition
BARF1 -> BCL2 -| (BAX,BAK1) -> CYCS == APAF1 -> CASP9 -> CASP3

Steps
(1) BARF1 activates BCL2.
(2) BCL2 inhibits (BAX,BAK1).
(3) (BAX,BAK1) leads to CYCS.
(4) CYCS forms a complex with APAF1.
(5) APAF1 activates CASP9.
(6) CASP9 activates CASP3.

Perturbants
K22973 (BARF1)  BARF1; EBV secreted protein BARF1

Genes
BCL2; BCL2, apoptosis regulator (GeneID 596)
BAX; BCL2 associated X, apoptosis regulator (GeneID 581)
BAK1; BCL2 antagonist/killer 1 (GeneID 578)
CYCS; cytochrome c, somatic (GeneID 54205)
APAF1; apoptotic peptidase activating factor 1 (GeneID 317)
CASP9; caspase 9 (GeneID 842)
CASP3; caspase 3 (GeneID 836)

Network maps
Epstein-Barr virus (EBV) (nt06165)

Pathways
Epstein-Barr virus infection (hsa05169)

Diseases
Burkitt lymphoma (H00008)
Hodgkin lymphoma (H00007)
Nasopharyngeal cancer (H00054)

References
Fu Q et al. Epstein-Barr virus interactions with the Bcl-2 protein family and apoptosis in human tumor cells. J Zhejiang Univ Sci B 14:8-24 (2013) doi:10.1631/jzus.B1200189
Sheng W et al. N-terminal domain of BARF1 gene encoded by Epstein-Barr virus is essential for malignant transformation of rodent fibroblasts and activation of BCL-2. Oncogene 20:1176-85 (2001) doi:10.1038/sj.onc.1204217
Sheng W et al. Malignant transformation of Epstein-Barr virus-negative Akata cells by introduction of the BARF1 gene carried by Epstein-Barr virus. J Virol 77:3859-65 (2003) doi:10.1128/JVI.77.6.3859-3865.2003
